Data on one enzyme class from the literature (BRENDA)
Reaction: 5-methyltetrahydrofolate + NADP+ = 5,10-methylenetetrahydrofolate + NADPH + H+
Natural substrates and products in Sus scrofa: 5,10-methylenetetrahydrofolate + NADPH + H+ -> 5-methyltetrahydrofolate + NADP+ [Matthews 1979, Kutzbach 1971]; 5-methyltetrahydrofolate + oxidized menadione -> 5,10-methylenetetrahydrofolate + reduced menadione [Matthews 1979]; no substrate: dihydrofolate [Matthews 1979]; enzyme is specific for the (+) diastereoisomer of 5,10-methylenetetrahydrofolate as its physiological substrate. In addition, the enzyme exhibits a strong NADPH-specific diaphorase (reduced-NAD:lipoamide oxidoreductase, EC 1.8.1.4) or menadione reductase (reduced-NAD(P):(acceptor) oxidoreductase, EC 1.6.5.2 ) activity [Kutzbach 1971]
Substrates and products in Sus scrofa: 5,10-methylenetetrahydrofolate + NADPH -> 5-methyltetrahydrofolate + NADP+ [Daubner 1982a]; 5,10-methylenetetrahydrofolate + NADPH + H+ -> 5-methyltetrahydrofolate + NADP+ [Vanoni 1984, Sumner 1992, Matthews 1980, Daubner 1982b, Yu 2011]; 5-methyltetrahydrofolate + oxidized menadione -> 5,10-methylenetetrahydrofolate + reduced menadione [Vanoni 1984, Kutzbach 1971]; NADPH + H+ + oxidized menadione -> NADP+ + reduced menadione [Vanoni 1984]; 5,10-methylenetetrahydrofolate + NADH + H+ -> 5-methyltetrahydrofolate + NAD+ (NADH is a poor cofactor) [Kutzbach 1971]; 5,10-methylenetetrahydrofolate + NADH + H+ -> 5-methyltetrahydrofolate + NAD+ [Matthews 1980]; 6,7-dimethyl-7,8-dihydropterin + NADH + H+ -> 6,7-dimethyl-5,6,7,8-tetrahydropterin + NADP+ [Matthews 1980]; dihydrobiopterin + NADPH + H+ -> tetrahydrobiopterin + NADP+ [Matthews 1980]; dihydrofolate + NADPH + H+ -> tetrahydrofolate + NADP+ [Matthews 1980]; under Vmax conditions, the turnover numbers for the NADPH-linked reductions of the quinonoid forms of 6,7-dimethyldihydropterin, dihydrobiopterin, and dihydrofolate are all about the same as that for the reduction of methylenetetrahydrofolate. The reduction of quinonoid dihydropterins is inhibited by S-adenosyl-L-methionine and dihydropteroylhexaglutamate [Matthews 1980]
Cofactors in Sus scrofa: FAD (flavoprotein) [Daubner 1982a]; FAD (each subunit of the dimer or trimer contains bound FAD) [Daubner 1982a]; FAD [Matthews 1979]; NADPH [Matthews 1979, Matthews 1980, Yu 2011]; NADH (NADPH is 10fold preferred over NADH) [Kutzbach 1971]; NADPH (enzyme is specifc for NADPH) [Kutzbach 1971]; NADH (NADPH is 6fold preferred over NADH) [Matthews 1980]; FAD (reduction of 1 mol of enzyme-bound FAD requires 1.1 mol of NADPH. The reduced enzyme can be reoxidized by (6-R)-methylenetetrahydrofolate, again with nearly 1:1 stoichiometry) [Daubner 1982b]
Inhibitors (-) in Sus scrofa: 5,10-methylenetetrahydrofolate (substrate inhibition) [Matthews 1979]; 5-methyl-5,6-dihydrofolate [Matthews 1979]; dihydrofolate (competitive with respect to methylenetetrahydrofolate) [Matthews 1979]; folic acid [Matthews 1979]; methenyltetrahydrofolate [Matthews 1979]; methyltetrahydrofolate [Matthews 1979]; tetrahydrofolate [Matthews 1979]; S-adenosyl-L-methionine (strong inhibition) [Kutzbach 1971]; dihydropteroylhexaglutamate (inhibits reduction of quinonoid dihydropterins) [Matthews 1980]; S-adenosyl-L-methionine (inhibits reduction of quinonoid dihydropterins) [Matthews 1980]; NADPH (substrate inhibition. NADPH and S-adenosyl-L-methionine play antagonistic roles in the allosteric regulation, with NADPH recruiting active forms of the enzyme and S-adenosyl-L-methionine recruiting inactive forms. Enzyme can adopt two states, R and T. NADPH and S-adenosyl-L-methionine exhibit antagonistic binding to a given subunit, so that occupancy by one ligand decreases or abolishes affinity for the other ligand. Within a given state, the subunits do not interact with each other. R-T transitions occur between all similarly ligated states) [Jencks 1987]; S-adenosyl-L-methionine (NADPH and S-adenosyl-L-methionine play antagonistic roles in the allosteric regulation, with NADPH recruiting active forms of the enzyme and S-adenosyl-L-methionine recruiting inactive forms. Enzyme can adopt two states, R and T. NADPH and S-adenosyl-L-methionine exhibit antagonistic binding to a given subunit, so that occupancy by one ligand decreases or abolishes affinity for the other ligand. Within a given state, the subunits do not interact with each other. R-T transitions occur between all similarly ligated states) [Jencks 1987]; S-adenosyl-L-methionine (allosteric inhibitor, up to 60% decrease in activity) [Yu 2011]
Ki in Sus scrofa: 0.006 mM for dihydrofolate (pH 6.7, 25°C) [Matthews 1979]
KM in Sus scrofa: 0.016 mM for NADPH [Daubner 1982a]; 0.019 mM for 5,10-methylenetetrahydrofolate [Daubner 1982a]; 0.016 mM for NADPH (pH 6.7, 25°C) [Matthews 1979]; 0.021 mM for 5,10-methylenetetrahydrofolate (pH 7.2, 30°C) [Kutzbach 1971]; 0.033 mM for NADPH (pH 7.2, 30°C) [Kutzbach 1971]; 0.31 mM for NADH (pH 7.2, 30°C) [Kutzbach 1971]; 0.016 mM for NADPH (cosubstrate 5,10-methylenetetrahydrofolate, pH 7.2, 25°C) [Matthews 1980]; 0.02 mM for 5,10-methylenetetrahydrofolate (cosubstrate NADH, pH 7.2, 25°C) [Matthews 1980]; 0.02 mM for 5,10-methylenetetrahydrofolate (cosubstrate NADPH, pH 7.2, 25°C) [Matthews 1980]; 0.03 mM for dihydrobiopterin (cosubstrate NADPH, pH 7.2, 25°C) [Matthews 1980]; 0.04 mM for dihydrofolate (cosubstrate NADPH, pH 7.2, 25°C) [Matthews 1980]; 0.1 mM for NADH (cosubstrate 5,10-methylenetetrahydrofolate, pH 7.2, 25°C) [Matthews 1980]; 0.016 mM for NADPH (pH 6.7, 37°C) [Daubner 1982b]; 0.019 mM for 5,10-methylenetetrahydrofolate (pH 6.7, 37°C) [Daubner 1982b]; 0.0703 mM for 5,10-methylenetetrahydrofolate (pH 6.8, 37°C) [Yu 2011]
kcat in Sus scrofa: 26.7 s-1 for NADPH [Daubner 1982a]; 26.67 s-1 for NADPH (pH 6.7, 37°C) [Daubner 1982b]
Specific activity in Sus scrofa: 19.4 µmol/min/mg [Daubner 1982a]; 19.4 µmol/min/mg (pH 6.7, 37°C) [Daubner 1982b]
Function in Sus scrofa: metabolism (enzyme exhibits ping-pong bi-bi kinetics) [Matthews 1979]; metabolism (methylenetetrahydrofolate reductase stereospecifically removes the pro-S hydrogen from the 4-position of NADPH. The oxidation of NADPH is largely or entirely rate limiting in the reductive half-reaction and in NADPH-menadione oxidoreductase turnover at saturating menadione concentration) [Vanoni 1984]; metabolism (Methylenetetrahydrofolate reductase presents reacts with both NADPH and 5,10-methylenetetrahydrofolate at the si face. The reaction involves successive hydride transfers to and from the flavin cofactor. NADP+ dissociates before 5,10-methylenetetrahydrofolate binds the reduced enzyme) [Sumner 1992]; metabolism (kinetics suggest a ping-pong mechanism for methylenetetrahydrofolate reductase, or a ternary complex mechanism in which NADPH binding precedes 5,10-methylenetetrahydrofolate) [Daubner 1982b]
Source tissue in Sus scrofa: liver [Daubner 1982a, Matthews 1979, Vanoni 1984, Kutzbach 1971, Sumner 1992, Matthews 1980, Daubner 1982b, Yu 2011]
Subunits in Sus scrofa: dimer (2 * 77300, SDS-PAGE, gel filtration) [Daubner 1982a]; x * 77300, SDS-PAGE, x * 74500, calcuated from sequence [Daubner 1982b]
Molecular weight in Sus scrofa: 74500 Da (calculated from amino acid sequence) [Daubner 1982a]; 77300 Da (SDS-PAGE) [Daubner 1982a]; 210000 Da (gel filtration) [Daubner 1982a, Daubner 1982b]
pH optimum in Sus scrofa: 6.8 [Yu 2011]
Temperature optimum in Sus scrofa: 37 °C (assay at) [Daubner 1982a]; 37 °C [Yu 2011]
Stability in Sus scrofa: inclusion of 10% glycerol during purification is essential for stability [Daubner 1982a]
Storage in Sus scrofa: -20°C, for at least 2 weeks in 10% glycerol [Daubner 1982a]
Purification in Sus scrofa: homogeneity [Daubner 1982a]; purification from liver [Yu 2011]
Natural substrates and products in Homo sapiens: 5,10-methylenetetrahydrofolate + NADPH + H+ -> 5-methyltetrahydrofolate + NADP+ [Zhou 1990a, Zhou 1990b]; 5-methyltetrahydrofolate + oxidized menadione -> 5,10-methylenetetrahydrofolate + reduced menadione [Zhou 1990a, Zhou 1990b]
Substrates and products in Homo sapiens: NADPH + H+ + oxidized menadione -> NADP+ + reduced menadione [Zhou 1990a, Zhou 1990b]; 5,10-methylenetetrahydrofolate + NADH + H+ -> 5-methyltetrahydrofolate + NAD+ [Froese 2018]; 5,10-methylenetetrahydrofolate + NADPH + H+ -> 5-methyltetrahydrofolate + NADP+ [Froese 2018]
Cofactors in Homo sapiens: FAD (32% residual activity in absence of FAD) [Zhou 1990a, Zhou 1990b]; FAD [Froese 2018]; NADH (NADPH is about 100fold preferred over NADH) [Froese 2018]; NADPH [Froese 2018]
Inhibitors (-) in Homo sapiens: 5-methyltetrahydrofolate [Zhou 1990a, Zhou 1990b]; dihydrofolate [Zhou 1990a, Zhou 1990b]; not inhibitory: folic acid, S-adenosyl-L-methionine [Zhou 1990a, Zhou 1990b]; tetrahydrofolate [Zhou 1990a, Zhou 1990b]; (S)-SKI-72 (presence of (S)-SKI-72 leads to a Tm shift of approximately 10 degrees) [Bezerra 2021]; S-adenosyl-L-methionine (presence of S-adenosyl-L-methionine leads to a Tm shift of about 4 degrees) [Bezerra 2021]; S-adenosyl-L-methionine [Froese 2018]
Ki in Homo sapiens: 0.00078 mM for (S)-SKI-72 (pH not specified in the publication, temperature not specified in the publication) [Bezerra 2021]; 0.0058 mM for S-adenosyl-L-methionine (pH not specified in the publication, temperature not specified in the publication) [Bezerra 2021]; 0.0025 mM for S-adenosyl-L-methionine (wild-type, pH 6.6, temperature not specified in the publication) [Froese 2018]; 0.021 mM for S-adenosyl-L-methionine (truncated protein, residues 38-644, pH 6.6, temperature not specified in the publication) [Froese 2018]
KM in Homo sapiens: 0.012 mM for NADPH (pH 6.7, 25°C) [Zhou 1990a, Zhou 1990b]; 0.038 mM for 5-methyltetrahydrofolate (pH not specified in the publication, temperature not specified in the publication) [Zhou 1990a, Zhou 1990b]; 0.0224 mM for 5,10-methylenetetrahydrofolate (wild-type, pH 6.6, temperature not specified in the publication) [Froese 2018]; 0.0235 mM for NADPH (truncated protein, residues 38-644, pH 6.6, temperature not specified in the publication) [Froese 2018]; 0.0255 mM for 5,10-methylenetetrahydrofolate (truncated protein, residues 38-644, pH 6.6, temperature not specified in the publication) [Froese 2018]; 0.0355 mM for NADPH (wild-type, pH 6.6, temperature not specified in the publication) [Froese 2018]; 2.16 mM for NADH (truncated protein, residues 38-644, pH 6.6, temperature not specified in the publication) [Froese 2018]; 3.76 mM for NADH (wild-type, pH 6.6, temperature not specified in the publication) [Froese 2018]
kcat in Homo sapiens: 40.7 s-1 for 5,10-methylenetetrahydrofolate (wild-type, pH 6.6, temperature not specified in the publication) [Froese 2018]; 51.4 s-1 for 5,10-methylenetetrahydrofolate (truncated protein, residues 38-644, pH 6.6, temperature not specified in the publication) [Froese 2018]
Specific activity in Homo sapiens: 0.367 µmol/min/mg (substrate 5-methyltetrahydrofolate, pH not specified in the publication, temperature not specified in the publication) [Zhou 1990a, Zhou 1990b]
Source tissue in Homo sapiens: liver [Zhou 1990a, Zhou 1990b]; HEK-293 cell [Bezerra 2021]
Post-translational modification in Homo sapiens: phosphoprotein (phosphorylation of up to 11 residues. Phosphorylation does not alter MTHFR kinetic parameters) [Froese 2018]
Variants in Homo sapiens: expression of constructs encompassing the full-length, just the catalytic and regulatory domain (amino acids 38-644), and encompassing the regulatory domain and part of the linker region (amino acids 348-656) [Bezerra 2021]; expression of a truncated protein, residues 38-644, lacking the phosphorylation sites. Nonphosphorylated MHTFR has similar kinetic values as wild-type [Froese 2018]
Subunits in Homo sapiens: x * 39000, SDS-PAGE [Zhou 1990a, Zhou 1990b]
pH optimum in Homo sapiens: 6.5 (substrate 5,10-methylenetetrahydrofolate) [Zhou 1990a, Zhou 1990b]; 6.6 (substrate 5-methyltetrahydrofolate) [Zhou 1990a, Zhou 1990b]
Thermal stability in Homo sapiens: 48 °C (melting temperature) [Bezerra 2021]; 53 °C (melting temperature, presence of S-adenosyl-L-methionine) [Bezerra 2021]; 58 °C (melting temperature, presence of (S)-SKI-72) [Bezerra 2021]
Crystal structure in Homo sapiens: structure of human MTHFR at 2.5 A resolution reveals a unique architecture, appending the well-conserved catalytic TIM-barrel to a eukaryote-only SAM-binding domain. The latter domain provides the predominant interface for MTHFR homo-dimerization and positions the N-terminal serine-rich phosphorylation region near the C-terminal SAM-binding domain. MTHFR phosphorylation, identified on 11 N-terminal residues (16 in total), increases sensitivity to SAM binding and inhibition. The 25-amino-acid inter-domain linker enables conformational plasticity and may be a key mediator of SAM regulation [Froese 2018]
Application in Homo sapiens: medicine (patients with severe methylenetetrahydrofolate reductase deficiency show neurologic disorders, mental retardation, and rapid deterioration) [Zhou 1990a, Zhou 1990b]; medicine (testing of 478 individuals with myelomeningocele for attention-deficit hyperactivity disorder (ADHD) behavior plus genotyping for seven single nucleotide polymorphisms in the MTHFR gene. 28.7% of myelomeningocele participants exhibit rating scale elevations consistent with ADHD, of these 70.1% have scores consistent with the predominantly inattentive subtype. There is a positive association between the SNP rs4846049 in the 39-untranslated region of the MTHFR gene and the attention-deficit hyperactivity disorder phenotype in myelomeningocele participants) [Spellicy 2012]
Substrates and products in Saccharomyces cerevisiae: 5,10-methylenetetrahydrofolate + NADH + H+ -> 5-methyltetrahydrofolate + NAD+ [Roje 2002]; 5,10-methylenetetrahydrofolate + NADPH + H+ -> 5-methyltetrahydrofolate + NADP+ [Roje 2002]
KM in Saccharomyces cerevisiae: 0.011 mM for 5,10-methylenetetrahydrofolate (wild-type, cosubstrate NADPH, pH 7.2, temperature not specified in the publication) [Roje 2002]; 0.011 mM for NADPH (wild-type, pH 7.2, temperature not specified in the publication) [Roje 2002]; 0.106 mM for 5,10-methylenetetrahydrofolate (Chimera-1, cosubstrate NADPH, pH 7.2, temperature not specified in the publication) [Roje 2002]; 0.152 mM for 5,10-methylenetetrahydrofolate (Chimera-1, cosubstrate NADH, pH 7.2, temperature not specified in the publication) [Roje 2002]
Variants in Saccharomyces cerevisiae: chromosomal copy of MET13 is replaced by an Arabidopsis thaliana MTHFR cDNA (AtMTHFR-1) or by a chimeric sequence (Chimera-1) comprising the yeast N-terminal domain and the AtMTHFR-1 C-terminal domain. Chimera-1 uses both NADH and NADPH and is insensitive to S-adenosyl-L-methionine. Engineered yeast expressing Chimera-1 accumulates 140fold more S-adenosyl-L-methionine and 7fold more methionine than does the wild-type and grows normally. Yeast expressing AtMTHFR-1 accumulates 8fold more S-adenosyl-L-methionine [Roje 2002]
Substrates and products in Rattus norvegicus: 5,10-methylenetetrahydrofolate + NADPH + H+ -> 5-methyltetrahydrofolate + NADP+ [Sobti 2000]
Cofactors in Rattus norvegicus: FAD [Sobti 2000]; NADPH [Sobti 2000]
KM in Rattus norvegicus: 0.0082 mM for 5,10-methylenetetrahydrofolate (pH 7.5, 23°C) [Sobti 2000]
Source tissue in Rattus norvegicus: liver [Sobti 2000]
Purification in Rattus norvegicus: partial [Sobti 2000]
Application in Rattus norvegicus: analysis (sensitive radioenzymatic assay that measures directly the reductive catalysis of N ,N -methylenetetrahydrofolate. The radio-labeled substrate, [ C14]N ,N -methyl enetetrahydrofolate, is prepared by condensation of [C14]formaldehyde with tetrahydrofolate. Its stability is maintained for several months by storage at -80°C in a pH 9.5 buffer) [Sobti 2000]

Enzyme: EC 1.5.1.53: methylenetetrahydrofolate reductase (NADPH).
Class: Oxidoreductases > Acting on the CH-NH group of donors > With NAD+ or NADP+ as acceptor
Synonyms: 5,10-CH2-H4folate reductase, 5,10-methylenetetrahydrofolate reductase, 5,10-methylenetetrahydrofolate reductase (FADH2), 5,10-methylenetetrahydrofolate reductase (NADPH), 5,10-methylenetetrahydrofolic acid reductase, 5,10-methylenetetrahydropteroylglutamate reductase, 5-methyltetrahydrofolate:(acceptor) oxidoreductase, MET13, methylenetetrahydrofolate (reduced nicotinamide adenine dinucleotide phosphate) reductase, methylenetetrahydrofolate reductase, methylenetetrahydrofolate reductase (NADPH2), methylenetetrahydrofolic acid reductase, MTHFR, N5,10-methylenetetrahydrofolate reductase, N5,N10-methylenetetrahydrofolate reductase
BRENDA pathways: tetrahydrofolate metabolism
KEGG pathways: Folate biosynthesis; Microbial metabolism in diverse environments; One carbon pool by folate
MetaCyc pathways: dTMP de novo biosynthesis (mitochondrial); folate transformations I; folate transformations II (plants); folate transformations III (E. coli); reductive acetyl coenzyme A pathway I (homoacetogenic bacteria); tetrahydrofolate biosynthesis I
Protein in Sus scrofa: studied in [Daubner 1982a, Matthews 1979, Vanoni 1984, Kutzbach 1971, Sumner 1992, Matthews 1980, Daubner 1982b, Jencks 1987, Yu 2011]
Protein in Homo sapiens: studied in [Zhou 1990a, Zhou 1990b]; MTHFR (P42898) [Bezerra 2021, Froese 2018]; MTHFR (P42898) (cf. EC 1.5.1.20) [Spellicy 2012]
Protein in Saccharomyces cerevisiae: MET13 (P53128) (cf. EC 1.5.1.20) [Roje 2002]
Names used in Saccharomyces cerevisiae: MET13 [Roje 2002]; MTHFR [Roje 2002]
Protein in Rattus norvegicus: Mthfr (D4A7E8) (cf. EC 1.5.1.20) [Sobti 2000]
Names used in Rattus norvegicus: MTHFR [Sobti 2000]

References:
[Daubner 1982a] Daubner, S.C.; Matthews, R.G. Purification and properties of methylenetetrahydrofolate reductase from pig liver (1982), J. Biol. Chem., 257, 140-145.
[Zhou 1990a] Zhou, J.; Kang, S.S.; Wong, P.W.K.; Fournier, B.; Rozen, R. Purification and characterization of methylenetetrahydrofolate reductase from human cadaver liver [published erratum appears in Biochem Med Metab Biol 1990 Oct;44(2):200] (1990), Biochem. Med. Metab. Biol., 43, 234-242.
[Zhou 1990b] Zhou, J.; Kang, S.S.; Wong, P.W.; Fournier, B.; Rozen, R. Purification and characterization of methylenetetrahydrofolate reductase from human cadaver liver (1990), Biochem. Med. Metab. Biol., 43, 234-242 .
[Matthews 1979] Matthews, R.; Bobbie, H. Inhibition of pig liver methylenetetrahydrofolate reductase by dihydrofolate some mechanistic and regulatory implications (1979), Biochemistry, 18, 4845-4851 .
[Vanoni 1984] Vanoni, M.A.; Matthews, R.G. Kinetic isotope effects on the oxidation of reduced nicotinamide adenine dinucleotide phosphate by the flavoprotein methylenetetrahydrofolate reductase (1984), Biochemistry, 23, 5272-5279 .
[Kutzbach 1971] Kutzbach, C.; Stokstad, E. Mammalian methylenetetrahydrofolate reductase partial purification, properties, and inhibition by S-adenosylmethionine (1971), Biochim. Biophys. Acta, 250, 459-477 .
[Bezerra 2021] Bezerra, G.A.; Holenstein, A.; Foster, W.R.; Xie, B.; Hicks, K.G.; Buerer, C.; Lutz, S.; Mukherjee, A.; Sarkar, D.; Bhattacharya, D.; Rutter, J.; Talukdar, A.; Brown, P.J.; Luo, M.; Shi, L.; Froese, D.S.; Yue, W.W. Identification of small molecule allosteric modulators of 5,10-methylenetetrahydrofolate reductase (MTHFR) by targeting its unique regulatory domain (2021), Biochimie, 183, 100-107 .
[Sumner 1992] Sumner, J.; Matthews, R. Stereochemistry and mechanism of hydrogen transfer between NADPH and methylenetetrahydrofolate in the reaction catalyzed by methylenetetrahydrofolate reductase from pig liver (1992), J. Am. Chem. Soc., 114, 6949-6956 .
[Sobti 2000] Sobti, P.; Rothenberg, S.P.; Quadros, E.V. Radioenzymatic assay for reductive catalysis of N(5),N(10)-methylenetetrahydrofolate by methylenetetrahydrofolate reductase (2000), J. Biochem. Biophys. Methods, 46, 11-20 .
[Matthews 1980] Matthews, R.G.; Kaufman, S. Characterization of the dihydropterin reductase activity of pig liver methylenetetrahydrofolate reductase (1980), J. Biol. Chem., 255, 6014-6017 .
[Daubner 1982b] Daubner, S.C.; Matthews, R.G. Purification and properties of methylenetetrahydrofolate reductase from pig liver (1982), J. Biol. Chem., 257, 140-145 .
[Jencks 1987] Jencks, D.A.; Mathews, R.G. Allosteric inhibition of methylenetetrahydrofolate reductase by adenosylmethionine. Effects of adenosylmethionine and NADPH on the equilibrium between active and inactive forms of the enzyme and on the kinetics of approach to equilibrium (1987), J. Biol. Chem., 262, 2485-2493 .
[Roje 2002] Roje, S.; Chan, S.Y.; Kaplan, F.; Raymond, R.K.; Horne, D.W.; Appling, D.R.; Hanson, A.D. Metabolic engineering in yeast demonstrates that S-adenosylmethionine controls flux through the methylenetetrahydrofolate reductase reaction in vivo (2002), J. Biol. Chem., 277, 4056-4061 .
[Froese 2018] Froese, D.; Kopec, J.; Rembeza, E.; Bezerra, G.; Oberholzer, A.; Suormala, T.; Lutz, S.; Chalk, R.; Borkowska, O.; Baumgartner, M.; Yue, W. Structural basis for the regulation of human 5,10-methylenetetrahydrofolate reductase by phosphorylation and S-adenosylmethionine inhibition (2018), Nat. Commun., 9, 2261 .
[Yu 2011] Yu, L.; Xu, J.; Liu, L.; Bian, X.; Liu, Y. Purification and catalytic properties of methylenetetrahydrofolate reductase (2011), Pharm. Biotechnol., 18, 300-303 .
[Spellicy 2012] Spellicy, C.J.; Northrup, H.; Fletcher, J.M.; Cirino, P.T.; Dennis, M.; Morrison, A.C.; Martinez, C.A.; Au, K.S. Folate metabolism gene 5,10-methylenetetrahydrofolate reductase (MTHFR) is associated with ADHD in myelomeningocele patients (2012), PLoS ONE, 7, e51330 .